Organism: Arabidopsis thaliana
Source: PlantGSEA

Genes (327):
AAE14, ABA1, ABCB21, ABCF5, ACDO1, ACL5, ACR4, ADK1, AMP1, ANNAT4, ARF10, ARP9, ARR4, ARR6, ASIL1, ASN1, AT1G03457, AT1G06640, AT1G07650, AT1G08040, AT1G09480, AT1G10050, AT1G10250, AT1G10340, AT1G11520,
AT1G12120, AT1G13460, AT1G19835, AT1G22330, AT1G26250, AT1G26380, AT1G29550, AT1G29660, AT1G29700, AT1G30440, AT1G30700, AT1G30720, AT1G35350, AT1G36640, AT1G49580, AT1G49590, AT1G50040, AT1G51790, AT1G51805, AT1G51850, AT1G52190, AT1G55450, AT1G58050, AT1G61100, AT1G61360,
AT1G63130, AT1G63980, AT1G64150, AT1G66880, AT1G70200, AT1G70250, AT1G70985, AT1G71210, AT1G73460, AT1G74360, AT1G76270, AT1G76360, AT1G79600, AT2G01480, AT2G17740, AT2G18690, AT2G23390, AT2G25735, AT2G27900, AT2G28310, AT2G31010, AT2G31990, AT2G36690, AT2G37820, AT2G38870,
AT2G42030, AT2G42750, AT2G42980, AT2G44730, AT3G05270, AT3G05640, AT3G05900, AT3G09050, AT3G09980, AT3G13226, AT3G16220, AT3G17740, AT3G19010, AT3G22060, AT3G26910, AT3G27950, AT3G29375, AT3G43240, AT3G46270, AT3G50560, AT3G51150, AT3G51350, AT3G55020, AT3G55520, AT3G55840,
AT3G59040, AT3G59080, AT3G59780, AT3G62310, AT3G62930, AT3G62960, AT4G00880, AT4G02200, AT4G03610, AT4G08850, AT4G09160, AT4G11190, AT4G15660, AT4G15690, AT4G17540, AT4G18950, AT4G20430, AT4G20860, AT4G22190, AT4G22350, AT4G22580, AT4G25835, AT4G27300, AT4G30630, AT4G32330,
AT4G35150, AT4G37080, AT5G07820, AT5G11070, AT5G12340, AT5G16730, AT5G19030, AT5G22340, AT5G22860, AT5G23400, AT5G23690, AT5G26270, AT5G28610, AT5G35970, AT5G40590, AT5G41770, AT5G42620, AT5G44050, AT5G45430, AT5G46960, AT5G48110, AT5G48430, AT5G50915, AT5G53050, AT5G57960,
AT5G62280, AT5G63220, AT5G63700, AT5G64120, AT5G66180, AT5G66310, ATB' DELTA, ATGP4, BAM7, BEE1, BGLU46, BLH6, BPC1, CDKC;1, CDT1A, CFM3A, CHX16, CIPK20, ckl4, CM3, CNGC11, CNGC15, CPK22, CPK32, CPK7,
CPSRP54, CRK10, CRK11, CRK13, CRLK2, CRY1, CSLA03, CYP706A2, CYP708A2, CYP71B37, CYP81F2, CYP81F4, CYP82F1, CYP87A2, DR4, EDA39, EMB1865, ERF-1, ESP3, EXLA2, EXO70B1, EXO70E1, EXO70H1, EXPB3, EXT12,
F8H, FAMT, FAO3, FAS1, FH4, FIP37, FLA18, FRO6, FUT4, FZR2, GALS1, GALS2, GLN1;4, GLP9, GSTF14, HAB2, HB-3, HBI1, HCF107, HCF173, HIPL2, HK5, HLECRK, IDD2, IGMT1,
IGMT3, IGMT4, ILL1, IMS1, IOS1, KCS12, KEA3, KNAT1, KUP11, La2, LACS1, LACS3, LCAT3, LECRKA4.1, MCM2, MEKK3, MIOX2, MLO12, MLO6, MLP328, MLP329, MLP34, MPK5, MRH2, MYA2,
NEK3, NET1A, NOA1, NPSN13, NTMC2T6.1, NUDT8, PAD4, PDE318, pEARLI4, PER4, PGSIP7, PHOT1, PHT4;1, PI-4KBETA1, PIF4, PKL, PLA2A, PLPB, PnsB4, PPC2, PUB22, PUB23, PUB49, PUB9, PUP18,
QUL2, RAP2.7, RBP-DR1, RGXT2, RIBA3, RLP22, RPP4, S6K2, SBE2.2, SCL13, scpl3, scpl4, SDR2, SEF, SEOa, SERK1, SERK2, SIGA, SK7, SNL2, SPL13A, SRF3, ST4B, STP1, SWC2,
SYP121, SYP122, TAF4, TBL12, TBL28, THAS1, THO1, TINY2, TPS1, TRB2, UGT76C2, UMAMIT17, USP, VRN2, WNK6, WOL, WRKY17, WRKY25, WRKY27, WRKY3, WRKY6, WRKY72, XIB, XTH26, XTH31,
ZAT11, ZCF61

Down-CKX1 BV0 vs Col-0 BA0 (Table S 7 PubmedID:16212609)

Gene set: BRENNER_CKX1-BV0/COL-0-BA0_DN
Cytokinins are hormones that regulate many developmental and physiological processes in plants. Recent work has revealed that the cytokinin signal is transduced by two-component systems to the nucleus where target genes are activated. Most of the rapid transcriptional responses are unknown. We measured immediate-early and delayed cytokinin responses through genome-wide expression profiling with the Affymetrix atH1 full genome array (Affymetrix Inc., Santa Clara, CA, USA). Fifteen minutes after cytokinin treatment of 5-day-old Arabidopsis seedlings, 71 genes were upregulated and 11 genes were downregulated. Immediate-early cytokinin response genes include a high portion of transcriptional regulators, among them six transcription factors that had previously not been linked to cytokinin. Five plastid transcripts were rapidly regulated as well, indicating a rapid transfer of the signal to plastids or direct perception of the cytokinin signal by plastids. After 2 h of cytokinin treatment genes coding for transcriptional regulators, signaling proteins, developmental and hormonal regulators, primary and secondary metabolism, energy generation and stress reactions were over-represented. A significant number of the responding genes are known to regulate light (PHYA, PSK1, CIP8, Pat1, APRR), auxin (Aux/IAA), ethylene (ETR2, EIN3, ERFs/EREBPs), gibberellin (GAI, RGA1, GA20 oxidase), nitrate (NTR2, NIA) and sugar (STP1, SUS1) dependent processes, indicating intense crosstalk with environmental cues, other hormones and metabolites. Analysis of cytokinin-deficient 35S:atCKX1 transgenic seedlings has revealed additional, long-lasting cytokinin-sensitive changes of transcript abundance. Comparative overlay-analysis with the software tool mapman identified previously unknown cytokinin-sensitive metabolic genes, for example in the metabolism of trehalose-6-phosphate. Taken together, we present a genome-wide view of changes in cytokinin-responsive transcript abundance of genes that might be functionally relevant for the many biological processes that are governed by cytokinins
Authors: Liming Lai and Xijin Ge
Collection: Literature
